Gpa33 (MGI:MGI:1891703)
Organism: Mus musculus
Type: Gene Ontology causal activity model

Other statements:
- Gpa33 (located in plasma membrane) [direct assay: PMID 11044613]